# Adaptor complex AP-1
Organism: Drosophila melanogaster
Complex Portal accession: CPX-2510

Adaptor complex that orchestrates the formation of membrane coats that mediate cargo selection and vesicle budding, for example by linking clathrin to the membrane surface of trans-Golgi network vesicles. AP-1 is specific for trafficking between the trans-Golgi network and endosomes.

Gene Ontology: AP-1 adaptor complex (GO:0030121); vesicle-mediated transport (GO:0016192); cargo adaptor activity (GO:0140312)

Components:
AP-1sigma (UniProt B8A403)
AP-1mu (UniProt O62531)
AP-1-2beta (UniProt Q24253)
AP-1gamma (UniProt Q7KVR8)

Evidence: biological system reconstruction evidence based on inference from background scientific knowledge used in manual assertion (ECO:0005547)
References: PMID 11598180